2,2,6,9-tetramethyl-3,6-dihydro-2H-1-benzoxocine-3,8-diol (cpd28807) in ModelSEED biochemistry

formula C15H20O3, charge 0, mass 248.321

Synonyms: heliannuol C hypothetical precursor

Formed in:
- (E)-gamma-Bisabolene <=> 2,2,6,9-tetramethyl-3,6-dihydro-2H-1-benzoxocine-3,8-diol (rxn28454)
Consumed in:
- 2,2,6,9-tetramethyl-3,6-dihydro-2H-1-benzoxocine-3,8-diol <=> (3R,5S)-5-ethenyl-2,2,8-trimethyl-2,3,4,5-tetrahydro-1-benzoxepine-3,7-diol (rxn28455)